# GntR2 regulon

Organism: Bacillus clausii KSM-K16
Source: RegPrecise 3
Regulator type: Transcription factor
Regulation mode: repressor
Size: 8 genes in 1 operons
Method: comparative genomics reconstruction; positions are relative to the first gene's start codon

Regulated operons:
- gntR2-ABC3357-ABC3356-ABC3355-PF01380-ABC3353-kdgK-PF00215. Site: CTACTAAATCGGTTTAGTAA at -32 (score 6.8). Genes: gntR2 (ABC3358): Putative gluconate utilization transcriptional repressor GntR, LacI family; ABC3357: TRAP-type C4-dicarboxylate transport system, periplasmic component; ABC3356: TRAP-type C4-dicarboxylate transport system, small permease component; ABC3355: TRAP-type C4-dicarboxylate transport system, large permease component; PF01380 (ABC3354): Putative sugar phosphate isomerase, PF01380 family; ABC3353: Ribose 5-phosphate isomerase A (EC 5.3.1.6); kdgK (ABC3352): 2-dehydro-3-deoxygluconate kinase (EC 2.7.1.45); PF00215 (ABC3351): Putative sugar-phosphate decarboxylase, PF00215 family.

Biological process: Gluconate utilization
Effector: D-gluconate
Regulator family: LacI
Regulator locus tag: ABC3358
Regulog: GntR2 - Bacillales
